# hsa-miR-4486

Organism: Homo sapiens
Source: miRTarBase
Content: experimentally tested microRNA to target interactions; genes are those of the organism named

Weak evidence from HITS-CLIP, PMID 19536157 (5):
- ZNF154 (zinc finger protein 154)
- TMEM132E-DT (TMEM132E divergent transcript)
- STUM (stum, mechanosensory transduction mediator homolog)
- FSTL3 (follistatin like 3)
- HP1BP3 (heterochromatin protein 1 binding protein 3)

Weak evidence from HITS-CLIP, PMID 23313552 (19):
RPS19, ZYG11A, NAA30, HERPUD2, PTPRF, C5AR2, CHST6, NLRP9, ALDH1B1, CHRFAM7A, OSCAR, LYZ, RBM23, PRKCA, FAM234B, DNA2, PPIL6, EIF5A2, ZNF101

Weak evidence from HITS-CLIP, PMID 23706177 (6):
- LIX1L (limb and CNS expressed 1 like)
- MDM2 (MDM2 proto-oncogene)
- NF2 (NF2, moesin-ezrin-radixin like (MERLIN) tumor suppressor)
- PRXL2C (peroxiredoxin like 2C)
- TMCO1 (transmembrane and coiled-coil domains 1)
- TRMO (tRNA methyltransferase O)

Weak evidence from HITS-CLIP, PMID 23824327 (46):
- ELP2 (elongator acetyltransferase complex subunit 2)
- METTL27 (methyltransferase like 27)
- PDE6B (phosphodiesterase 6B)
- PXMP4 (peroxisomal membrane protein 4)
- IRAK3 (interleukin 1 receptor associated kinase 3)
- AAK1 (AP2 associated kinase 1)
- MEI1 (meiotic double-stranded break formation protein 1)
- RESF1 (retroelement silencing factor 1)
- DEFB105A (defensin beta 105A)
- GPAT4 (glycerol-3-phosphate acyltransferase 4)
- LIN9 (lin-9 DREAM MuvB core complex component)
- OLFML2A (olfactomedin like 2A)
- SF3A1 (splicing factor 3a subunit 1)
- RIPOR2 (RHO family interacting cell polarization regulator 2)
- RPL37A (ribosomal protein L37a)
- MYBPC1 (myosin binding protein C1)
- BMP3 (bone morphogenetic protein 3)
- PTDSS2 (phosphatidylserine synthase 2)
- DEFB105B (defensin beta 105B)
- MACF1 (microtubule actin crosslinking factor 1)
- HOOK3 (hook microtubule tethering protein 3)
- SLC16A4 (solute carrier family 16 member 4)
- ANKFY1 (ankyrin repeat and FYVE domain containing 1)
- SRPX2 (sushi repeat containing protein X-linked 2)
- FBXL20 (F-box and leucine rich repeat protein 20)
- GOSR2 (golgi SNAP receptor complex member 2)
- YES1 (YES proto-oncogene 1, Src family tyrosine kinase)
- UFM1 (ubiquitin fold modifier 1)
- ZNF460 (zinc finger protein 460)
- NUP42 (nucleoporin 42)
- HEBP2 (heme binding protein 2)
- STIL (STIL centriolar assembly protein)
- RNF115 (ring finger protein 115)
- MED28 (mediator complex subunit 28)
- KLK2 (kallikrein related peptidase 2)
- ACAD8 (acyl-CoA dehydrogenase family member 8)
- ALG14 (ALG14 UDP-N-acetylglucosaminyltransferase subunit)
- CSTF1 (cleavage stimulation factor subunit 1)
- SELPLG (selectin P ligand)
- SBNO1 (strawberry notch homolog 1)
- ASB6 (ankyrin repeat and SOCS box containing 6)
- INMT (indolethylamine N-methyltransferase)
- CEP57L1 (centrosomal protein 57 like 1)
- TAF1 (TATA-box binding protein associated factor 1)
- PTGIS (prostaglandin I2 synthase)
- MSANTD4 (Myb/SANT DNA binding domain containing 4 with coiled-coils)

Weak evidence from HITS-CLIP, PMID 24906430 (2):
- LANCL3 (LanC like family member 3)
- ZNF543 (zinc finger protein 543)

Weak evidence from HITS-CLIP, PMID 27418678 (2):
- PLXNA3 (plexin A3)
- UBC (ubiquitin C)

Weak evidence from HITS-CLIP, PMID 28735896 (2):
- BCAS3 (BCAS3 microtubule associated cell migration factor)
- OCLN (occludin)

Weak evidence from PAR-CLIP, PMID 20371350 (2):
YTHDF1 ACVR2A

Weak evidence from PAR-CLIP, PMID 21572407 (15):
APOC3, C3, FUT9, GUF1, MRPS10, ORC1, PAICS, PIGR, PLEKHA3, POLR3K, PPP1R1A, QTRT2, TBCCD1, TIMM8A, ZNF43

Weak evidence from PAR-CLIP, PMID 22012620 (4):
WNT10A, TMEM86A, TPR, NOM1

Weak evidence from PAR-CLIP, PMID 22291592 (4):
GRK6, TLN2, BCL11B, SYNGR1

Weak evidence from PAR-CLIP, PMID 23446348 (2):
TOMM5, ZCCHC8

Weak evidence from PAR-CLIP, PMID 23592263 (3):
PLXND1, MRI1, NANOS1

Weak evidence from PAR-CLIP, PMID 26701625 (11):
CDC37, CLU, DAZAP1, JUNB, MAFK, MTHFD1, NTSR1, PKM, TRAF7, U2AF2, ZNF835

Weak evidence from PAR-CLIP, PMID 27292025 (18):
- ARL10 (ARF like GTPase 10)
- GLB1L3 (galactosidase beta 1 like 3)
- IFT54 (intraflagellar transport 54)
- SPC24 (SPC24 component of NDC80 kinetochore complex)
- C6orf141 (chromosome 6 open reading frame 141)
- B3GALNT2 (beta-1,3-N-acetylgalactosaminyltransferase 2)
- RAP1A (RAP1A, member of RAS oncogene family)
- MRM3 (mitochondrial rRNA methyltransferase 3)
- PDF (peptide deformylase, mitochondrial)
- NME1-NME2 (NME1-NME2 readthrough)
- ZNF850 (zinc finger protein 850)
- KIF5B (kinesin family member 5B)
- TSPEAR-AS2 (TSPEAR antisense RNA 2)
- KCNN3 (potassium calcium-activated channel subfamily N member 3)
- ORC6 (origin recognition complex subunit 6)
- PCBD2 (pterin-4 alpha-carbinolamine dehydratase 2)
- RASSF9 (Ras association domain family member 9)
- MTURN (maturin, neural progenitor differentiation regulator homolog)
